MNXR179908: R_Glyceroltripalmitate_synthesis_c

Reaction: hexadecanoate + glycerol = trihexadecanoylglycerol + 3 H2O
Not balanced or not checked.

The same reaction in each source database:
- ModelSEED rxn31591 (R_Glyceroltripalmitate_synthesis_c): Glycerol + Palmitate = 3 H2O + glycerol tripalmitate
